sigB regulon
Corynebacterium glutamicum ATCC 13032, Abasy Atlas

Regulator gene: cg2102

Targets (14):
- ppc (cg1787), phosphoenolpyruvate carboxylase: weak evidence
- tpiA (cg1789), triosephosphate isomerase: weak evidence
- dapB (cg2163), dihydrodipicolinate reductase: weak evidence
- cg3330, hypothetical protein: weak evidence
- hmp (cg3141), flavohemoprotein: weak evidence
- cg1417, acetyltransferase: weak evidence
- cg2891, pyruvate dehydrogenase: weak evidence
- pgk (cg1790), phosphoglycerate kinase: weak evidence
- gap (cg1791), glyceraldehyde-3-phosphate dehydrogenase: weak evidence
- cg2418, branched-chain amino acid aminotransferase: weak evidence
- fba (cg3068), fructose-bisphosphate aldolase: weak evidence
- thyX (cg2162), FAD-dependent thymidylate synthase: weak evidence
- fumC (cg1145), fumarate hydratase: weak evidence
- pfkA (cg1409), 6-phosphofructokinase: weak evidence
